Glycerol degradation via glycerol kinase pathway in Aliivibrio salmonicida (strain LFI1238) (Vibrio salmonicida (strain LFI1238))

Class: Polyol metabolism

Sub-pathway: sn-glycerol 3-phosphate from glycerol
Step 1 of 1: Glycerol kinase, gene glpK (VSAL_II0385), UniProt B6ER09, EC 2.7.1.30
  glycerol + ATP = sn-glycerol 3-phosphate + ADP + H(+) [RHEA:21644]
  Regulation: Inhibited by fructose 1,6-bisphosphate (FBP).
  Function: Key enzyme in the regulation of glycerol uptake and metabolism. Catalyzes the phosphorylation of glycerol to yield sn-glycerol 3-phosphate.
  Evidence for the pathway: by sequence model
